6 reactions in ModelSEED biochemistry, ordered through shared intermediates.

1. rxn19380 | D-sorbitol:(acceptor) 1-oxidoreductase | Sorbitol + Acceptor <=> L-Sorbose + Donor-H2 | EC 1.1.99.21
2. rxn25145 | L-sorbose 1-dehydrogenase | L-Sorbose + Acceptor <=> L-Sorbosone + Donor-H2 | EC 1.1.99.32
3. rxn25142 | RXN-8780.c | L-Sorbosone <=> L-sorbosone 1,4-lactone | dG'0 -9.0 +/- 0.4 kcal/mol (eQuilibrator)
4. rxn25143 | RXN-8781.c | Acceptor + L-sorbosone 1,4-lactone <=> L-Ascorbate + H+ + Donor-H2
5. rxn44077 | unnamed reaction | Sorbitol + Acceptor <=> Donor-H2 + keto-L-sorbose | EC 1.1.99.21
6. rxn42587 | unnamed reaction | Acceptor + keto-L-sorbose <=> L-Sorbosone + Donor-H2 | EC 1.1.99.32

Name of this MetaCyc pathway: L-ascorbate biosynthesis III
Classes: Ascorbate Biosynthesis; Vitamin Biosynthesis; Cofactor, Prosthetic Group, Electron Carrier, and Vitamin Biosynthesis